Disease: Feingold syndrome
KEGG disease H00510
Category: Congenital malformation

Feingold syndrome (FGLDS) is characterized by limb malformations, microcephaly, esophageal/duodenal atresias, and learning disability. Feingold syndrome is caused by mutations in MYCN and inherited as an autosomal dominant trait.

Genes
(FGLDS1) MYCN (MYCN proto-oncogene, bHLH transcription factor)

Classification
Human diseases in ICD-11 classification > 20 Developmental anomalies > Multiple developmental anomalies or syndromes > LD2F  Syndromes with multiple structural anomalies, without predominant body system involvement

Cross-references
ICD-11: LD2F.1Y
MeSH: C537734
OMIM: 164280

References
Mundlos S. The brachydactylies: a molecular disease family. Clin Genet 76:123-36 (2009) doi:10.1111/j.1399-0004.2009.01238.x
Teszas A et al. Expanding the clinical spectrum of MYCN-related Feingold syndrome. Am J Med Genet A 140:2254-6 (2006) doi:10.1002/ajmg.a.31407
Marcelis CLM and de Brouwer APM. Feingold Syndrome GeneReviews (1993)
Kawame H et al. Digital anomalies, microcephaly, and normal intelligence: new syndrome or Feingold syndrome? PMID:9096751
